KCNG1: pathway-derived functional interactions
Reactome functional interaction network. Organism: Homo sapiens.

KCNG1 is functionally linked, without direction, to [same complex] KCNAB1, KCNAB2, KCNAB3.